# CD4
Organism: Homo sapiens
Protein name: T-cell surface glycoprotein CD4

Receptors in cell-cell communication lists:
1. CCR5 (C-C chemokine receptor type 5): listed by Cellinker (via LIANA)
2. CXCR4 (C-X-C chemokine receptor type 4): listed by Cellinker (via LIANA)
3. MOG (Myelin-oligodendrocyte glycoprotein): listed by Cellinker (via LIANA)
4. NCR1 (Natural cytotoxicity triggering receptor 1): listed by Cellinker (via LIANA)
5. SIGLEC6 (Sialic acid-binding Ig-like lectin 6): listed by Cellinker (via LIANA)